Intracellular Acidification Induced Olfactory Epithelial Injury Leading to Site of Contact Nasal Tumors
Adverse outcome pathway 136, AOP-Wiki. Short name: pH Induced Nasal Tumors
OECD status: Under Review

Abstract:
The rodent olfactory epithelium is uniquely sensitive to cytotoxicity induced by exposure to inhaled compounds. Sustained cytotoxicity of the olfactory epithelium is a common precursor for the development of nasal tumors. This AOP describes intracellular pH reduction initiation of cytotoxicity leading to the development of olfactory tumors in rodents. Increased production or reduced buffering of protons in cells comprising the olfactory epithelium that exceed homeostatic control mechanisms and cause intracellular acidification is the MIE for this AOP. Reductions in cellular pH sufficient to denature or alter key cellular apparatus (enzymes, proteins) cause cytotoxicity. Sustained cytotoxicity of cell types comprising the olfactory epithelium, (e.g. olfactory sensory neurons, sustentacular cells, Bowmans glands) causes cell death and a reduction in cell numbers/volume of cells. Tissue necrosis, degeneration (deterioration and loss of function) and atrophy (reduction in tissue mass), are observed. Sustained atrophy/degeneration leads to adaptive tissue remodeling, where cell types unique to olfactory epithelium are replaced by cell types comprising respiratory epithelium or squamous epithelium. Tissue remodeling increases cell division rates. Mutations in critical genes accumulate under the combined influences of increased cell proliferation and cytotoxicity and cellular stress, which together increase the probability of mutation. Continued cell proliferation and accumulation of mutations in critical genes eventually leads to tumors arising from regions of the nasal epithelium that normally are composed of olfactory epithelium.

Events in order:
1. Molecular initiating event: Decrease, Intracellular pH [cellular level]
2. Key event: Increase, Mutations in Critical Genes [molecular level]
3. Key event: Increase, Cytotoxicity [cellular level]
4. Key event: Increase, Tissue Degeneration, Necrosis & Atrophy [tissue level]
5. Key event: Increase, Respiratory or Squamous Metaplasia [tissue level]
6. Key event: Increase, Cell Proliferation [cellular level]
7. Adverse outcome: Increase, Site of Contact Nasal Tumors [organ level]

Causal links:
- Decrease, Intracellular pH leads to Increase, Cytotoxicity (adjacent, evidence moderate, quantitative understanding high)
- Increase, Mutations in Critical Genes leads to Increase, Site of Contact Nasal Tumors (adjacent, evidence high, quantitative understanding moderate)
- Increase, Cytotoxicity leads to Increase, Tissue Degeneration, Necrosis & Atrophy (adjacent, evidence moderate, quantitative understanding moderate)
- Increase, Tissue Degeneration, Necrosis & Atrophy leads to Increase, Respiratory or Squamous Metaplasia (adjacent, evidence moderate, quantitative understanding moderate)
- Increase, Respiratory or Squamous Metaplasia leads to Increase, Cell Proliferation (adjacent, evidence moderate, quantitative understanding moderate)
- Increase, Cell Proliferation leads to Increase, Mutations in Critical Genes (non-adjacent, evidence high, quantitative understanding low)
- Increase, Cell Proliferation leads to Increase, Site of Contact Nasal Tumors (non-adjacent, evidence high, quantitative understanding high)

Prototypical stressors: Vinyl acetate (CAS 108-05-4)

Evidence for chemical initiation (Decrease, Intracellular pH):
Production of protons from metabolism of vinyl acetate, for example, has been shown to reversibly acidify cells in culture [5], and nasal/buccal tissue explants[6]. Cleavage of any acetate ester will produce acetic acid, increases cellular proton loading. For example, [Q from Bogdanffy Tox Letters 2003] vinyl acetate is hydrolyzed to acetic acid and vinyl alcohol, which readily rearranges to acetaldehyde. This conversion has been shown to be dependent on carboxylesterase and is catalyzed by extracts of nasal respiratory and olfactory tissue, oral cavity mucosa, lung and liver [7]. Other related acetate esters, for example ethyl acetate, butyl acetate, and propyl acetate would produce protons upon ester cleavage by releasing acetic acid.

Overall assessment:
Characterization of the AOP, MIE and AO
Overall, the AOP and the key events comprising the AOP are well characterized experimentally. Most key events have been consistently observed in subchronic and chronic in vivo studies with one or more chemical initiators (cytotoxicity, tissue degeneration/atrophy, metaplasia, cell proliferation). The role of metabolism in the production of protons and subsequent intracellular acidification (The MEI) was established experimentally in cells and nasal tissue extracts exposed the chemical initiator vinyl acetate. By analogy, similar esters subject to ester cleavage in vivo would have some capacity for reducing intracellular pH. These include other listed chemical initiators of several key events proposed in this AOP. The adverse outcome, site of contact nasal tumors, is well understood both qualitatively and quantitatively. Tumors of this kind, and pathology of the rodent nasal tissues in general, are commonly evaluated in almost all inhalation bioassays. There are standards for describing nasal lesions, and accepted practices for quantifying them (morphometry). The general pathobiology of nasal carcinogenesis, including tumors arising from areas of olfactory epithelium, is well understood. The adverse outcome, site of contact nasal tumors, has historically been of regulatory concern for inhalation-route toxicants.
Causal Linkages between Key Events and the Outcome
- MEI: Intracellular acidification exceeding homeostatic controls is cytotoxic to cells, the first event leading to the proposed series of tissue changes, cell proliferation, mutation and tumor development. In the absence of sustained pH reduction induced cytotoxicity, the remaining events do not occur. The event is necessary, but not sufficient, until it reaches levels that induce cytotoxicity.
- KE1: Cytotoxicity is directly linked to the remaining key events. All subsequent events are a direct response or consequence of cytotoxicity. The incidence of the AO is zero in the absence of cytotoxicity.
- KE2: Tissue Necrosis, Degeneration and Atrophy is directly linked to the remaining key events. All subsequent events are a direct response or consequence of this event. The incidence of the AO is zero in the absence of this key event.
- KE3: Increased respiratory or squamous metaplasia is directly linked to the remaining key events. All subsequent events are a direct response or consequence of this event. Metaplasia induces cell division, which increases the spontaneous mutation rate and influences tumor growth. The incidence of the AO is zero in the absence of this key event.
- KE4: Increased cell proliferation is directly linked to the remaining key events and the AO. All subsequent events are a direct response or consequence of this event. Cell proliferation increases the spontaneous mutation rate and influences tumor growth. The incidence of the AO is zero in the absence of this key event.
- KE5: Increased mutation is directly linked development of nasal tumors. Mutation is an obligate step in carcinogenesis, and is therefore causally linked to the adverse outcome.
Limitations in the evidence in support of the AOP
Limitations in the evidence in support of the AOP are sufficiently covered in other sections of the Wiki.

Domain of applicability:
Tissue, Life-stage or Species Specificity
The AOP applies to all vertebrates with olfactory epithelium, without respect to life-stage or gender.

Essentiality of the key events:
Support for Essentiality
Support for the essentiality of the key events was provided by in vitro metabolism studies, in vitro cytotoxicity studies in cells and nasal tissue explants, concepts of multistage carcinogenesis, and a series of rodent in vivo subchronic and chronic inhalation toxicity studies:
- Evidence for the essentiality of metabolic proton production for pH reduction[24], and the essentiality for proton production/pH reduction for induction of cytotoxicity was provided in several vitro studies exposing olfactory and respiratory nasal tissue explants to the chemical initiator vinyl acetate[25]. Reducing metabolic production of protons reduced cytotoxicity, but scavenging acetaldehyde did not. Acetic acid, but not the other predominant cytotoxic metabolite, acetaldehyde, was shown to be cytotoxic at the tested concentrations[26].
- The essentiality of increased mutations secondary to cell proliferation was inferred from fundamental concepts of multistage carcinogenesis[27] and broad evidence that increased cell proliferation increases replication error and mutation rates[28]In vitro studies demonstrated that acetaldehyde was not genotoxic at non cytotoxic cell concentrations[29], supporting the inference of mutation secondary to increased cell proliferation.
- Evidence for the essentiality of cytotoxicity, tissue degeneration, necrosis, and atrophy and subsequent respiratory and squamous cell metaplasia was provided by subchronic and chronic in vivo rodent studies consistently showing the absence of site of contact tumors in the absence of these events[30].
- Evidence for the essentiality of tissue degeneration, necrosis and atrophy in the development of respiratory and olfactory metaplasia was provided by fundamental understanding of the pathobiology of metaplastic change in these tissues derived from studies nasal toxicants [31] and from multiple subchronic and chronic inhalation studies of the chemical initiator vinyl acetate [32]
Rationale for essentiality calls:
- Intracellular Acidification: Acetic acid shown to be cytotoxic, cytotoxicity dependent on metabolic production of protons, acetaldehyde shown to be less cytotoxic than acetic acid.
- Increased Cytotoxicity: Obligate step in increased tissue degeneration, necrosis, and atrophy. Tumors absent at non-cytotoxic exposures.
- Increased Tissue Degeneration, Necrosis and Atrophy: Obligate step in the induction of respiratory or squamous metaplasia, which is an adaptive response to chronic tissue injury.
- Increased Respiratory or Squamous Metaplasia: Induces division of stem cells with the potential progress from early lesions to tumors. Induces chronic cell proliferation. Tumors absent at exposures where metaplasia does not occur.
- Increased Cell Proliferation: Mechanistically linked to increased probability of mutational events in stem cells.
- Increased Mutation: Acquisition of specific mutations is an obligate step in tumorigenesis.

Weight of evidence:
Concordance of exposure-response relationships
Exposure-response relationships for nearly all of the key events have been established in vitro and/or in vitro, in some cases in two species. The most complete set of studies establishing the exposure-response relationships have been conducted using the chemical initiator vinyl acetate.
KE1(MEI): Concentration dependent intracellular acidification has been observed in hepatocytes and olfactory tissue explants exposed in vitro to vinyl acetate[1]. Acetic acid was shown to be toxic to olfactory tissue explants in vitro[2].
KE 2,3,4: Concentration dependent increases in cytotoxicity, respiratory and squamous metaplasia and cell proliferation were observed in SD rats exposed to vinyl acetate for 65 days[33]. Increases were observed almost exclusively at tumorigenic exposure concentrations (>50 ppm).
KE 2,3,4: Concentration dependent increases in cytotoxicity, respiratory and squamous metaplasia and cell proliferation were observed in SD rats exposed to vinyl acetate for 65 days[3]. Increases were observed almost exclusively at tumorigenic exposure concentrations (>50 ppm).
KE 2,3,4: Concentration dependent increases in cytotoxicity, respiratory and squamous metaplasia were observed in SD rats and ICR mice exposured for up to 104 weeks to vinyl acetate. Increases were observed exclusively at tumorigenic exposure concentrations (200 and 600 ppm).
KE5: Concentration dependent increases in olfactory tissue cell proliferation were observed after 1 day, but not 5 or 20 days inhalation exposure to vinyl acetate in rats[4]. Sustained cell proliferation occurs after longer term exposure, but only at exposures causing toxicity and metaplasia [5].
KE6: There are no studies measuring dose-dependent increases in mutation rates secondary to cell proliferation in vivo following exposure to chemical initiators of this AOP. Increased mutation secondary to increased cell proliferation would only occur at doses inducing cell proliferation. There is strong experimental and theoretical basis for a role of cell proliferation in enhancing rates of mutation that would otherwise be managed by protective cellular controls. Together, this provides moderate evidence for a dose dependency for this key event.
KE6: In vitro dose-response data for the site of contact nasal carcinogen vinyl acetate and its metabolite acetaldehyde show no increases in adducts or mutations up to ~200 µm, concentrations higher than those attainable at tumorigenic exposures to these compounds.
KE7 (AO): Concentration dependent increases in tumors derived from olfactory epithelium were observed in a rat two-year inhalation-route bioassay[6]. Tumors only occurred at exposures > than 200 ppm.
Temporal concordance among the key events and adverse effect
The temporal relationship between the MEI, key events and the AO has been thoroughly established through in vitro and in vivo studies. The most complete data set establishing the relationship between the key events is from metabolism and toxicity studies of the chemical initiator vinyl acetate. Supporting studies comprise short term in vitro metabolism studies, in vitro adduct and mutation studies, and short (1,5, 20, 65 day) and chronic (52 and 104 week ) rodent inhalation studies. Consistency with the fundamental concepts of multiage carcinogenesis was also considered.
KE1: Intracellular acidification following exposure to vinyl acetate has been shown to occur on a time scale of seconds in hepatocytes and no more than 5 minutes for olfactory explants exposed in vitro[7]
KE2,3: A single day of exposure 600 ppm or greater concentrations of vinyl acetate is sufficient to cause cytotoxicity, tissue degeneration of the olfactory epithelium[8] in rats exposed by inhalation.
KER3: Regenerative hyperplasia of the olfactory epithelium is observed after 5, or 20 days of exposure by inhalation to vinyl acetate, but not after a single day of exposure[9].
KE4:Loss of olfactory epithelium, evidenced by reductions in olfactory marker protein stained nerve bundles, reduced tissue thickness, and loss of olfactory marker protein stained epithelium, occurs as early as 5 days in rats after inhalation exposure to vinyl acetate and continues through the latest exposure period measured, 65 days (600 and 1000 ppm)[10]. By day 65, markers of olfactory tissue are absent at exposures equal to or greater than 600 ppm. This indicates metaplastic change from olfactory epithelium to a respiratory or squamous epithelial cell type.
KE5: Evidence of respiratory metaplasia in the form of appearance of AB/PAS positive mucoussubstances in areas of olfactory epithelium occurs as early as 5 days of exposure to greater than or equal to 200 ppm vinyl acetate[11].
KE5: Increases in cell proliferation in the olfactory epithelium following inhalation exposure to concentrations of vinyl acetate greater than 50 ppm occur after 1[12], 5, 20 and 65 exposures (90 day study)[13]. Cell proliferation is temporally related to tissue regeneration (resolving as hyperplasia or olfactory to respiratory epithelial transitioning) secondary to cytotoxicity.
KE7: Tumors arising from areas of the olfactory epithelium are observed after 104 weeks of exposure to vinyl acetate, but not after subchronic exposures of 28-90 days[14].
Strength, consistency, and specificity of association of final adverse outcome and MIE
The experimental evidence and pathophysiological basis for the association between the MIE (pH reduction) and the sequence of events leading to the AO is overall very strong. Each key event, with the exception of mutation, has been demonstrated using at least one chemical initiator in the target tissue (olfactory epithelium). Some or all of the key events have been observed in three in vivo studies, demonstrating consistency. Consistent dose-response data for almost all of the key events in vitro and in vivo in the selected target cells/tissues provide strong evidence in support of the postulated AOP and the linkages between the key events. Several reviews and other reports provide good summaries of the strength of the data[15]. While pH reduction is probable in any tissue where metabolic production of protons exceed homeostatic control, evidence supports this MIE in the olfactory epithelium, which appears more susceptible compared to other epithelial tissue types in the nose[16].
Biological plausibility, coherence, and consistency of the experimental evidence
In general, the biological plausibility and coherence of the linkages between pH reduction and site of contact tumors of the olfactory epithelium expressed in this AOP is very robust. More than two decades of research support the key events and key event relationships comprising the AOP. The AOP is consistent with our broad understanding of the pathobiology of the rodent nasal tissues following inhalation of toxicants[17], consistent with the concepts of multistage carcinogenesis[18], and consistent with the weak genotoxicity and cytotoxicity of acetaldehyde and high toxicity of acetic acid and pH reduction[19]. The coherence and consistency of the experimental data in support of the AOP was discussed in the section “Strength, consistency and specificity of the association of final adverse outcome and MIE”
Alternative mechanism(s)
Within the context of this AOP, the key events are well substantiated. The only additional or alternative mechanistic element that could be considered is a role for DNA alkylation in the key event “increased mutation.” For some chemical initiators, for example those that reduce pH and produce an alkylating agent, it is possible a direct mutational key event is also operative. DNA alkylation was not considered a key event in this AOP, which focuses on initiators that do not produce alkylating agents, or where there is evidence that DNA alkylation sufficient to cause mutation does not occur (e.g. vinyl acetate).
This AOP proposes pH reduction as one of many plausible MEI’s leading to the first of the five key events leading to site of contact olfactory epithelial tumors. Chemicals that cause site of contact tumor of the olfactory epithelium, but do not cause pH reduction, may have other MEI’s. For example, formaldehyde causes site of contact tumors in the olfactory epithelium, also involving cytotoxicity and metaplasia, but may trigger the initial cytotoxicity through alkylative damage. Acetaldehyde shows a similar set of key events and produces tumors of the olfactory epithelium, and produces both alkylative damage and has the potential to produce protons upon metabolism. In the latter case, both pH reduction and alkylative damage are plausible MEI’s. However, it was shown in olfactory and respiratory tissue explants that pH reduction was more cytotoxic than acetaldehyde exposure[20], suggesting that for the current AOP, pH reduction is the operative MEI.
In general, we expect that the key events of and the AO of this AOP will be linked to additional chemical initiators via different MEIs leading to cytotoxicity and the subsequent key events.
Uncertainties, inconsistencies and data gaps
There are two data gaps which impact the overall strength of the AOP. First, while there is a strong theoretical and broad experimental support for the influence of cell proliferation rates on spontaneous mutation, there are no specific data on this key event/key event relationship for the chemical initiators of the AOP (vinyl acetate, ethyl acetate, methyl methacrylate, etc. Second, there are no in vivo data demonstrating increases in mutations leading to tumors arising in the olfactory epithelium. This uncertainty should be viewed in the context of our understanding of carcinogenesis, in which the presence of tumors is a biomarker of cellular mutation.

Quantitative considerations:
There is a rich data set providing substantial support for establishing quantitative relationships between exposure to the chemical initiator and each of the MIE and key events and the AO. These are detailed in the dose concordance table(s). Studies reported in the tables provide quantitative data for each of the key events[21].
Data establishing the quantitative relationship between any two key events, is incomplete, in part because of the semi-qualitative nature of pathology data for key events measured in whole animal studies. For example, while the linkage between cytotoxicity and necrosis, degeneration and atrophy is clear, the available data are not sufficient to determine a specific threshold for cytotoxicity that would trigger significant tissue degeneration. More qualitative relationships can be readily described as the extent of cytotoxicity and tissue degeneration observed. There is no quantitative data establishing the number or relative increase in indirect mutations leading to site of contact tumors of the nasal cavity. There are several quantitative relationships that have been described for key events that are critical to this AOP. For example, estimates of proton production and tissue pH change associated with cellular cytotoxicity have been described[22]. Thresholds for several key events, each related to a threshold for cytotoxicity, have been described for the chemical initiator vinyl acetate[23].

References:
- ↑ Bogdanffy (2002). Vinyl acetate-induced intracellular acidification: implications for risk assessment. Toxicol Sci. 66: 320-326, Lantz, Orozco and Bogdanffy (2003). Vinyl acetate decreases intracellular pH in rat nasal epithelial cells. Toxicol Sci. 75: 423-431
- ↑ Kuykendall, Taylor and Bogdanffy (1993). Cytotoxicity and DNA-protein crosslink formation in rat nasal tissues exposed to vinyl acetate are carboxylesterase-mediated. Toxicol Appl Pharmacol. 123: 283-292
- ↑ Hotchkiss, Krieger, Harkema and Mahoney (2014). VINYL ACETATE: EVALUATION OF VINYL ACETATE-SPECIFIC DNA ADDUCTS, HISTOPATHOLOGY AND EPITHELIAL CELL PROLIFERATION IN NASAL AIRWAYS OF Crl:CD(SD) RATS REPEATEDLY EXPOSED TO VINYL ACETATE VAPORS, The Dow Chemical Company
- ↑ Bogdanffy, Gladnick, Kegelman and Frame (1997). FOUR-WEEK INHALATION CELL PROLIFERATION STUDY OF THE EFFECTS OF VINYL ACETATE ON RAT NASAL EPITHELIUM. Inhalation Toxicology, Taylor & Francis. 9: 331-350
- ↑ Hotchkiss, Krieger, Harkema and Mahoney (2013). Draft Report: VINYL ACETATE: EVALUATION OF VINYL ACETATE-SPECIFIC DNA ADDUCTS, HISTOPATHOLOGY AND EPITHELIAL CELL PROLIFERATION IN NASAL AIRWAYS OF Crl:CD(SD) RATS REPEATEDLY EXPOSED TO VINYL ACETATE VAPORS. Washington, DC, The Vinyl Acetate Council
- ↑ Bogdanffy, Dreef-van der Meulen, Beems, Feron, Cascieri, Tyler, Vinegar and Rickard (1994). Chronic toxicity and oncogenicity inhalation study with vinyl acetate in the rat and mouse. Fundam Appl Toxicol. 23: 215-229
- ↑ Bogdanffy (2002). Vinyl acetate-induced intracellular acidification: implications for risk assessment. Toxicol Sci. 66: 320-326, Lantz, Orozco and Bogdanffy (2003). Vinyl acetate decreases intracellular pH in rat nasal epithelial cells. Toxicol Sci. 75: 423-431
- ↑ Bogdanffy, Gladnick, Kegelman and Frame (1997). FOUR-WEEK INHALATION CELL PROLIFERATION STUDY OF THE EFFECTS OF VINYL ACETATE ON RAT NASAL EPITHELIUM. Inhalation Toxicology, Taylor & Francis. 9: 331-350
- ↑ Bogdanffy, Gladnick, Kegelman and Frame (1997). FOUR-WEEK INHALATION CELL PROLIFERATION STUDY OF THE EFFECTS OF VINYL ACETATE ON RAT NASAL EPITHELIUM. Inhalation Toxicology, Taylor & Francis. 9: 331-350
- ↑ Hotchkiss, Krieger, Harkema and Mahoney (2013). Draft Report: VINYL ACETATE: EVALUATION OF VINYL ACETATE-SPECIFIC DNA ADDUCTS, HISTOPATHOLOGY AND EPITHELIAL CELL PROLIFERATION IN NASAL AIRWAYS OF Crl:CD(SD) RATS REPEATEDLY EXPOSED TO VINYL ACETATE VAPORS. Washington, DC, The Vinyl Acetate Council
- ↑ Hotchkiss, Krieger, Harkema and Mahoney (2013). Draft Report: VINYL ACETATE: EVALUATION OF VINYL ACETATE-SPECIFIC DNA ADDUCTS, HISTOPATHOLOGY AND EPITHELIAL CELL PROLIFERATION IN NASAL AIRWAYS OF Crl:CD(SD) RATS REPEATEDLY EXPOSED TO VINYL ACETATE VAPORS. Washington, DC, The Vinyl Acetate Council
- ↑ Bogdanffy, Gladnick, Kegelman and Frame (1997). FOUR-WEEK INHALATION CELL PROLIFERATION STUDY OF THE EFFECTS OF VINYL ACETATE ON RAT NASAL EPITHELIUM. Inhalation Toxicology, Taylor & Francis. 9: 331-350
- ↑ Hotchkiss, Krieger, Harkema and Mahoney (2013). Draft Report: VINYL ACETATE: EVALUATION OF VINYL ACETATE-SPECIFIC DNA ADDUCTS, HISTOPATHOLOGY AND EPITHELIAL CELL PROLIFERATION IN NASAL AIRWAYS OF Crl:CD(SD) RATS REPEATEDLY EXPOSED TO VINYL ACETATE VAPORS. Washington, DC, The Vinyl Acetate Council
- ↑ Bogdanffy, Gladnick, Kegelman and Frame (1997). Cell proliferation responses in rat nasal eipithelium following repeated exposures to vinly acetate vapor. Inhalation Toxicology. 9: 331-350, Bogdanffy, Gladnick, Kegelman and Frame (1997). FOUR-WEEK INHALATION CELL PROLIFERATION STUDY OF THE EFFECTS OF VINYL ACETATE ON RAT NASAL EPITHELIUM. Inhalation Toxicology, Taylor & Francis. 9: 331-350, Hotchkiss, Krieger, Harkema and Mahoney (2013). Draft Report: VINYL ACETATE: EVALUATION OF VINYL ACETATE-SPECIFIC DNA ADDUCTS, HISTOPATHOLOGY AND EPITHELIAL CELL PROLIFERATION IN NASAL AIRWAYS OF Crl:CD(SD) RATS REPEATEDLY EXPOSED TO VINYL ACETATE VAPORS. Washington, DC, The Vinyl Acetate Council
- ↑ Bogdanffy, Sarangapani, Plowchalk, Jarabek and Andersen (1999). A biologically based risk assessment for vinyl acetate-induced cancer and noncancer inhalation toxicity. Toxicol Sci. 51: 19-35, Bogdanffy (2002). Vinyl acetate-induced intracellular acidification: implications for risk assessment. Toxicol Sci. 66: 320-326, Bogdanffy and Valentine (2003). Differentiating between local cytotoxicity, mitogenesis, and genotoxicity in carcinogen risk assessments: the case of vinyl acetate. Toxicol Lett. 140-141: 83-98
- ↑ Hardisty, Garman, Harkema, Lomax and Morgan (1999). Histopathology of nasal olfactory mucosa from selected inhalation toxicity studies conducted with volatile chemicals. Toxicol Pathol. 27: 618-627
- ↑ Hardisty, Garman, Harkema, Lomax and Morgan (1999). Histopathology of nasal olfactory mucosa from selected inhalation toxicity studies conducted with volatile chemicals. Toxicol Pathol. 27: 618-627
- ↑ Weisburger (1978). Mechanisms of chemical carcinogenesis. Annu Rev Pharmacol Toxicol. 18: 395-415, Cohen and Ellwein (1991). Genetic errors, cell proliferation, and carcinogenesis. Cancer Res. 51: 6493-6505, Pitot (1993). Multistage carcinogenesis--genetic and epigenetic mechanisms in relation to cancer prevention. Cancer Detection & Prevention. 17: 567-573, Cohen (1995). Role of cell proliferation in regenerative and neoplastic disease. Toxicol Lett. 82-83: 15-21, Bertram (2000). The molecular biology of cancer. Mol Aspects Med. 21: 167-223
- ↑ Lantz, Orozco and Bogdanffy (2003). Vinyl acetate decreases intracellular pH in rat nasal epithelial cells. Toxicol Sci. 75: 423-431
- ↑ Lantz, Orozco and Bogdanffy (2003). Vinyl acetate decreases intracellular pH in rat nasal epithelial cells. Toxicol Sci. 75: 423-431
- ↑ Bogdanffy, Dreef-van der Meulen, Beems, Feron, Cascieri, Tyler, Vinegar and Rickard (1994). Chronic toxicity and oncogenicity inhalation study with vinyl acetate in the rat and mouse. Fundam Appl Toxicol. 23: 215-229, Bogdanffy, Gladnick, Kegelman and Frame (1997). FOUR-WEEK INHALATION CELL PROLIFERATION STUDY OF THE EFFECTS OF VINYL ACETATE ON RAT NASAL EPITHELIUM. Inhalation Toxicology, Taylor & Francis. 9: 331-350, Albertini (2013). Vinyl acetate monomer (VAM) genotoxicity profile: relevance for carcinogenicity. Crit Rev Toxicol. 43: 671-706, Budinsky, Gollapudi, Albertini, Valentine, Stavanja, Teeguarden, Fensterheim, Rick, Lardie, McFadden, Green and Recio (2013). Nonlinear responses for chromosome and gene level effects induced by vinyl acetate monomer and its metabolite, acetaldehyde in TK6 cells. Environ Mol Mutagen. 54: 755-768, Hotchkiss, Krieger, Harkema and Mahoney (2013). Draft Report: VINYL ACETATE: EVALUATION OF VINYL ACETATE-SPECIFIC DNA ADDUCTS, HISTOPATHOLOGY AND EPITHELIAL CELL PROLIFERATION IN NASAL AIRWAYS OF Crl:CD(SD) RATS REPEATEDLY EXPOSED TO VINYL ACETATE VAPORS. Washington, DC, The Vinyl Acetate Council
- ↑ Bogdanffy, Dreef-van der Meulen, Beems, Feron, Cascieri, Tyler, Vinegar and Rickard (1994). Chronic toxicity and oncogenicity inhalation study with vinyl acetate in the rat and mouse. Fundam Appl Toxicol. 23: 215-229, Bogdanffy, Gladnick, Kegelman and Frame (1997). FOUR-WEEK INHALATION CELL PROLIFERATION STUDY OF THE EFFECTS OF VINYL ACETATE ON RAT NASAL EPITHELIUM. Inhalation Toxicology, Taylor & Francis. 9: 331-350, Albertini (2013). Vinyl acetate monomer (VAM) genotoxicity profile: relevance for carcinogenicity. Crit Rev Toxicol. 43: 671-706, Budinsky, Gollapudi, Albertini, Valentine, Stavanja, Teeguarden, Fensterheim, Rick, Lardie, McFadden, Green and Recio (2013). Nonlinear responses for chromosome and gene level effects induced by vinyl acetate monomer and its metabolite, acetaldehyde in TK6 cells. Environ Mol Mutagen. 54: 755-768, Hotchkiss, Krieger, Harkema and Mahoney (2013). Draft Report: VINYL ACETATE: EVALUATION OF VINYL ACETATE-SPECIFIC DNA ADDUCTS, HISTOPATHOLOGY AND EPITHELIAL CELL PROLIFERATION IN NASAL AIRWAYS OF Crl:CD(SD) RATS REPEATEDLY EXPOSED TO VINYL ACETATE VAPORS. Washington, DC, The Vinyl Acetate Council
- ↑ Bogdanffy, Sarangapani, Plowchalk, Jarabek and Andersen (1999). A Biologically-Based Risk Assessment for Vinyl Acetate-Induced Cancer and Non-Cancer Inhalation Toxicity. Toxicological Sciences. 51: 19-35, Bogdanffy, Plowchalk, Sarangapani, Starr and Andersen (2001). Mode-of-action-based dosimeters for interspecies extrapolation of vinyl acetate inhalation risk. Inhal Toxicol. 13: 377-396
- ↑ Bogdanffy (2002). Vinyl acetate-induced intracellular acidification: implications for risk assessment. Toxicol Sci. 66: 320-326, Lantz, Orozco and Bogdanffy (2003). Vinyl acetate decreases intracellular pH in rat nasal epithelial cells. Toxicol Sci. 75: 423-431
- ↑ Kuykendall, Taylor and Bogdanffy (1993). Cytotoxicity and DNA-protein crosslink formation in rat nasal tissues exposed to vinyl acetate are carboxylesterase-mediated. Toxicol Appl Pharmacol. 123: 283-292
- ↑ Kuykendall, Taylor and Bogdanffy (1993). Cytotoxicity and DNA-protein crosslink formation in rat nasal tissues exposed to vinyl acetate are carboxylesterase-mediated. Toxicol Appl Pharmacol. 123: 283-292
- ↑ Bertram (2000). The molecular biology of cancer. Mol Aspects Med. 21: 167-223, Hanahan and Weinberg (2000). The hallmarks of cancer. Cell. 100: 57-70
- ↑ Preston-Martin, Pike, Ross, Jones and Henderson (1990). Increased cell division as a cause of human cancer. Cancer Res. 50: 7415-7421, Cohen, Purtilo and Ellwein (1991). Ideas in pathology. Pivotal role of increased cell proliferation in human carcinogenesis. Mod Pathol. 4: 371-382
- ↑ Albertini (2013). Vinyl acetate monomer (VAM) genotoxicity profile: relevance for carcinogenicity. Crit Rev Toxicol. 43: 671-706, Budinsky, Gollapudi, Albertini, Valentine, Stavanja, Teeguarden, Fensterheim, Rick, Lardie, McFadden, Green and Recio (2013). Nonlinear responses for chromosome and gene level effects induced by vinyl acetate monomer and its metabolite, acetaldehyde in TK6 cells. Environ Mol Mutagen. 54: 755-768
- ↑ Bogdanffy, Dreef-van der Meulen, Beems, Feron, Cascieri, Tyler, Vinegar and Rickard (1994). Chronic toxicity and oncogenicity inhalation study with vinyl acetate in the rat and mouse. Fundam Appl Toxicol. 23: 215-229, Bogdanffy, Gladnick, Kegelman and Frame (1997). FOUR-WEEK INHALATION CELL PROLIFERATION STUDY OF THE EFFECTS OF VINYL ACETATE ON RAT NASAL EPITHELIUM. Inhalation Toxicology, Taylor & Francis. 9: 331-350, Hotchkiss, Krieger, Harkema and Mahoney (2013). Draft Report: VINYL ACETATE: EVALUATION OF VINYL ACETATE-SPECIFIC DNA ADDUCTS, HISTOPATHOLOGY AND EPITHELIAL CELL PROLIFERATION IN NASAL AIRWAYS OF Crl:CD(SD) RATS REPEATEDLY EXPOSED TO VINYL ACETATE VAPORS. Washington, DC, The Vinyl Acetate Council
- ↑ Hardisty, Garman, Harkema, Lomax and Morgan (1999). Histopathology of nasal olfactory mucosa from selected inhalation toxicity studies conducted with volatile chemicals. Toxicol Pathol. 27: 618-627
- ↑ Bogdanffy, Dreef-van der Meulen, Beems, Feron, Cascieri, Tyler, Vinegar and Rickard (1994). Chronic toxicity and oncogenicity inhalation study with vinyl acetate in the rat and mouse. Fundam Appl Toxicol. 23: 215-229, Bogdanffy, Gladnick, Kegelman and Frame (1997). FOUR-WEEK INHALATION CELL PROLIFERATION STUDY OF THE EFFECTS OF VINYL ACETATE ON RAT NASAL EPITHELIUM. Inhalation Toxicology, Taylor & Francis. 9: 331-350, Hotchkiss, Krieger, Harkema and Mahoney (2013). Draft Report: VINYL ACETATE: EVALUATION OF VINYL ACETATE-SPECIFIC DNA ADDUCTS, HISTOPATHOLOGY AND EPITHELIAL CELL PROLIFERATION IN NASAL AIRWAYS OF Crl:CD(SD) RATS REPEATEDLY EXPOSED TO VINYL ACETATE VAPORS. Washington, DC, The Vinyl Acetate Council
1* Justin